Mithramycin biosynthetic gene cluster (DoBISCUIT) (part 1 of 3)

Organism: Streptomyces argillaceus; strain ATCC 12956

Genes, in cluster order
- Mith_00010 (X89899 1462-218, -): putative major facilitator superfamily transporter. 5.1 general function
- mtmR (Mith_00020, X89899 3416-4246, +): transcriptional activator. SARP family; 4.1 transcriptional regulator
  PMID 9882681: The mithramycin gene cluster of Streptomyces argillaceus contains a positive regulatory gene and two repeated DNA sequences that are located at both ends of the cluster. (J Bacteriol. , 1999) Curator's comment: mithramycin産生株Streptomyces argillaceusの染色体のシークエンスから、orfAとmtmRを同定。 mtmRの推定AA配列はSARP familyに属するpositive regulatorsに似ている。 mtmRの不活化で、mithramycin生合成は完全に廃止される。 よってmtmRはmithramycin生合成に必須である。 mtmRのextra copiesがあるとmithramycin産生は16倍に増えた。 actinorhodin-specific activator ActII-orf4が不活化されたStreptomyces coelicolor JF1 mutantにおいてmtmRを発現すると、actinorhodin産生を回復する。 actinorhodin entire clusterを持つが普通の条件下では発現されていないStreptomyces lividans TK21においてmtmRを発現すると、actinorhodin産生を活性化する。 よって、mtmRはmithramycin生合成のpositive regulatorであると示唆される。 orfAのN末にかかった241bpの配列がmithramycin gene clusterの反対側の端にも見られたことから、このclusterは環状染色体外要素の一部から獲得されたと提唱している。
- mtmZ (Mith_00030, X89899 4347-5129, +): putative type II thioesterase. type II thioesterase; 1.4 Other
  PMID 9882681: The mithramycin gene cluster of Streptomyces argillaceus contains a positive regulatory gene and two repeated DNA sequences that are located at both ends of the cluster. (J Bacteriol. , 1999) Curator's comment: mithramycin産生株Streptomyces argillaceusの染色体のシークエンスから、orfAとmtmRを同定している論文。 DISCUSSIONの中でmtmZ (thioesterase) と mtmA (S-adenosylmethionine synthase)の間にTCGAG コンセンサス配列が存在するとの記述あり。これに関する引用はUnpublished resultsとされている。 Related Reference ACC Q6W5Q5 NITE FR008_00110 PmId PMID 18836004: Selective removal of aberrant extender units by a type II thioesterase for efficient FR-008/candicidin biosynthesis in Streptomyces sp. strain FR-008. (Appl Environ Microbiol. , 2008) Curator's comment: Blast 55th, id32%, 4e-18 Streptomyces sp. FR-008_fscTE FscTE fscTEはputative type II thioesterase (TEII)をコードする。 fscTE deletionでFR-008/candicidin産生は約90%減。 type I thioesteraseを不活化させたとき、FscTEは成熟伸長したpolyketideの放出を代償することができなかった。 FscTE and TylOのHydrolytic activitiesは、 propionyl-S-N-acetylcysteamine > methylmalonyl-S-N-acetylcysteamine acetyl-S-N-acetylcysteamine > malonyl-S-N-acetylcysteamine したがって、TEII はacyl carrier proteins(ACP)に結合するnon-elongatable residuesを選択的に除去することにより、効果的なpolyketide生合成を維持することが結論付けられる。
- mtmA (Mith_00040, X89899 5258-6640, +): putative 5,10-methylenetetrahydrofolate reductase. SAM; 5.1 general function
  PMID 9882681: The mithramycin gene cluster of Streptomyces argillaceus contains a positive regulatory gene and two repeated DNA sequences that are located at both ends of the cluster. (J Bacteriol. , 1999) Curator's comment: mithramycin産生株Streptomyces argillaceusの染色体のシークエンスから、orfAとmtmRを同定している論文。 DISCUSSIONの中でmtmZ (thioesterase) と mtmA (S-adenosylmethionine synthase)の間にTCGAG コンセンサス配列が存在するとの記述あり。これに関する引用はUnpublished resultsとされている。 Related Reference ACC O54235 PmId PMID 9515933: ( , ) Curator's comment: Blast 15th, id56%, 2e-86 Streptomyces lividans_metF 5,10-methylenetetrahydrofolate reductase (EC 1.5.1.20) 腸内細菌において、methionineのmethyl基は、5,10-methylenetetrahydrofolate reductaseによってN5,10-methylenetetrahydrofolateから合成される5-methyltetrahydrofolateにより提供される。 5,10-methylenetetrahydrofolate reductaseをコードするStreptomyces lividans metFを破壊した株はmethionine要求性になったことから、streptomycetesでも腸内細菌でのようにfolate branchがmethionine生合成に必須であると示された。
- mtmH ahcY (Mith_00050, X89899 6630-8078, +): putative adenosylhomocysteinase putative S-adenosyl-L-homocysteine hydrolase. SAM; 5.1 general function; EC 3.3.1.1
  comment Blast 73rd, id69%, 0.0 Mycobacterium tuberculosis_ahcY Adenosylhomocysteinase (S-adenosyl-L-homocysteine hydrolase) S-adenosylhomocysteine hydrolase (SAHH)の結晶構造解析。 inhibitorとの複合体構造についても報告している。 inhibitorの効果を検証するため、SAHH反応産物L-homocysteineをモニターすることで酵素活性測定し、IC50を記載している。
- mtmD (Mith_00060, X89899 8142-9209, +): glucose-1-phosphate thymidylyltransferase dTDP-glucose synthase. D-olivose D-oliose D-mycarose; 2.3 modification addition of sugar moiety; EC 2.7.7.24
  PMID 9150235: Cloning and insertional inactivation of Streptomyces argillaceus genes involved in the earliest steps of biosynthesis of the sugar moieties of the antitumor polyketide mithramycin. (J Bacteriol. , 1997) Curator's comment: streptomycinを産生するStreptomyces griseusのstrD and strEをプローブとして、mithramycinの糖部分の生合成に関する遺伝子(mtmD, mtmE)をmithramycin産生株S. argillaceusのcosAR7から分離。 MtmDは抗生物質生合成に関連したstreptomycetesのputative glucose-1-phosphate:TTP thymidylyl transferases(StrD, GraD, SnoD, DnrL)に似ている。 mtmD and mtmEをE.coliで一緒に発現し、その細胞抽出液を用いてdTDP-D-glucose synthase活性、dTDP-D-glucose-4,6-dehydratase活性を測定。IPTGでの遺伝子発現誘導で両酵素活性は3-4倍に増えた。 mtmDを置換して不活化したmutantは、糖を持たない4環のpremithramycinoneを蓄積した。よって、いくつか(またはすべて)のglycosylationsは4th ringの切断の前に起こると示唆される。
- mtmE (Mith_00070, X89899 9206-10201, +): dTDP-glucose 4,6-dehydratase. D-olivose D-oliose D-mycarose; 2.3 modification addition of sugar moiety; EC 4.2.1.46
  PMID 9150235: Cloning and insertional inactivation of Streptomyces argillaceus genes involved in the earliest steps of biosynthesis of the sugar moieties of the antitumor polyketide mithramycin. (J Bacteriol. , 1997) Curator's comment: streptomycinを産生するStreptomyces griseusのstrD and strEをプローブとして、mithramycinの糖部分の生合成に関する遺伝子(mtmD, mtmE)をmithramycin産生株S. argillaceusのcosAR7から分離。 MtmEは抗生物質経路のTDP-D-glucose 4,6-dehydratases(StrE, TylA2, GraE, Gdh)にとても似ている。 mtmD and mtmEをE.coliで一緒に発現し、その細胞抽出液を用いてdTDP-D-glucose synthase活性、dTDP-D-glucose-4,6-dehydratase活性を測定。IPTGでの遺伝子発現誘導で両酵素活性は3-4倍に増えた。
- mtmTII (Mith_00080, X89899 11381-10620, -): putative oxidoreductase. 5.1 general function
  PMID 10102355: Analysis of two chromosomal regions adjacent to genes for a type II polyketide synthase involved in the biosynthesis of the antitumor polyketide mithramycin in Streptomyces argillaceus. (Mol Gen Genet. , 1999) PMID 16856198: Premithramycinone G, an early shunt product of the mithramycin biosynthetic pathway accumulated upon inactivation of oxygenase MtmOII. (Angew Chem Int Ed Engl. , 2006) Curator's comment: [PMID: 10102355](1999) mithramycin PKSの上流・下流に位置する2つの染色体領域のクローニング、シークエンスから、8genesを同定。 mtmTII はPKSの上流領域に含まれる。 抗生物質生合成に関与するpolyketide ketoreductasesに似ている。 MtmTI, MtmTII and MtmTIII はshort-chain dehydrogenase/reductase protein family (SDR)に属するreductasesに似ている。 提唱経路への割当はされていない。 -- [PMID: 16856198](2006) mtmOII 不活化mutantからshunt産物 premithramycinone Gを同定、構造解析。 13C-labeled acetateの取り込み実験。 その構造と配列解析から、oxygenase MtmOI-OIII とketoreductase MtmTII を生合成経路に割り当てている。alpha酸化の後、2-oxoacyl-ACP reductase_MtmTII による還元が続くと考えられている。 mtmOII 不活化の際、すぐ下流にあるmtmTII もpolar effectにより不活化され、shunt産物premithramycinone Gが形成された可能性がある。 Related Reference ACC P23238 PmId PMID 3286259: ( , ) Curator's comment: Blast 438th, id36%, 1e-29 Zoogloea ramigera_phbB Acetoacetyl-CoA reductase(EC 1.1.1.36) Zoogloea ramigeraのAcetoacetyl-CoA reductaseの遺伝子をE. coliで過剰発現させて精製し、活性を調べている。
- mtmOII (Mith_00090, X89899 12993-11398, -): putative oxidoreductase. 3.3 modification reduction
  PMID 10102355: Analysis of two chromosomal regions adjacent to genes for a type II polyketide synthase involved in the biosynthesis of the antitumor polyketide mithramycin in Streptomyces argillaceus. (Mol Gen Genet. , 1999) PMID 16856198: Premithramycinone G, an early shunt product of the mithramycin biosynthetic pathway accumulated upon inactivation of oxygenase MtmOII. (Angew Chem Int Ed Engl. , 2006) Curator's comment: [PMID: 10102355](1999) mithramycin PKSの上流・下流に位置する2つの染色体領域のクローニング、シークエンスから、8genesを同定。 mtmOII はPKSの上流領域に含まれる。 MtmOII proteinは多様なhydroxylases and monooxygenasesに似ており、このうちのいくつかは抗生物質生合成に関与する。 mithramycin type II PKSの前後に3つあるoxygenase genesのうち、mtmOII だけが不活化でMithramycin非産生mutantとなる。 -- [PMID: 16856198](2006) mtmOII 不活化mutantからshunt産物 premithramycinone Gを同定、構造解析。 13C-labeled acetateの取り込み実験。 その構造と配列解析から、oxygenase MtmOI-OIII とketoreductase MtmTII を生合成経路に割り当てている。MtmOII に提唱されているのはpremithramycinoneの12a(mithramycinの2-position)にある酸素原子供給に繋がるepoxidation. 鎖長や4th ring 位置特異性に関連するPKS多酵素複合体の要素である可能性についても述べられている。 Related Reference ACC Q3S8Q4 NITE Oxtet_00120 PmId PMID 18422316: Identifying the minimal enzymes required for anhydrotetracycline biosynthesis. (J Am Chem Soc. , 2008) Curator's comment: Blast 6th, id48%, 1e-120 Streptomyces rimosus_oxyL OxyL 完全に機能的なring Aを含む最初の中間体anhydrotetracycline (ATC)の生合成に必要な最小酵素セットの同定と再構築。 in vivo and in vitro approachesを組み合わせて、6-methylpretetramid → ATC への変換に必要なのはOxyL, OxyQ, OxyTであることを確認した。 OxyLはNADPH-dependent dioxygenaseであり、6-methylpretetramid に2
- mtmOIII (Mith_00100, X89899 13285-12986, -): putative oxidoreductase. 5.1 general function
  PMID 10102355: Analysis of two chromosomal regions adjacent to genes for a type II polyketide synthase involved in the biosynthesis of the antitumor polyketide mithramycin in Streptomyces argillaceus. (Mol Gen Genet. , 1999) Curator's comment: mithramycin PKSの上流・下流に位置する2つの染色体領域のクローニング、シークエンスから、8genesを同定。 mtmOIII はPKSの上流領域に含まれる。 MtmOIII proteinはsemiquinone monoxygenasesに最高の類似性を示す。 遺伝子置換によるmtmOIII 不活化mutantでもmithramycin産生がみられたので、mtmOIII 産物はmithramycin生合成に必須ではない。 --- 【参考】[PMID: 16856198](2006) mtmOII 不活化株の産物同定論文。 早期段階の生合成経路を提唱しており、MtmOIII はshunt産物premithramycinone G and H の形成におけるanthrone oxidationsを担うかもしれないと述べられている。実験的確認はされていない。 Related Reference ACC Q8VWB4 PmId PMID 12399480: Expression, purification, and characterization of AknX anthrone oxygenase, which is involved in aklavinone biosynthesis in Streptomyces galilaeus. (J Bacteriol. , 2002) Curator's comment: Blast 5th, id40%, 5e-10 Streptomyces galilaeus_aknX AknX AknXをE.coliで過剰発現、精製、酵素活性測定。 emodinanthrone → anthraquinone emodinへ変換するanthrone oxygenase activity確認あり。 TcmHのようなoxygen activationのための補欠分子族を持たないので、peroxy anion intermediateを介した異なるメカニズムが提唱されている。 anthranol anionの形成で反応は始まり、それは固定された向きでTrp-67とのπ-π複合体形成によって安定化される。それからhydroperoxyanthroneがdioxygen添加によって形成され、続いてanthraquinone形成のためにdehydrateされる、と提唱されている(Fig9)。 ACC O54259 NITE Nogl_00350 PmId PMID 19255477: Expression, purification and crystallization of the cofactor-independent monooxygenase SnoaB from the nogalamycin biosynthetic pathway. (Acta Crystallogr Sect F Struct Biol Cr
- mtmL (Mith_00110, X89899 14873-13329, -): putative ligase. 5.1 general function
  PMID 10102355: Analysis of two chromosomal regions adjacent to genes for a type II polyketide synthase involved in the biosynthesis of the antitumor polyketide mithramycin in Streptomyces argillaceus. (Mol Gen Genet. , 1999) Curator's comment: mithramycin PKSの上流・下流に位置する2つの染色体領域のクローニング、シークエンスから、8genesを同定。 mtmLはPKSの上流領域に含まれる。 CoA誘導体として有機酸や長鎖FAを活性化するacyl CoA ligasesに似ている。 acetyl-CoAは芳香族polyketidesの前駆体であり、ふつうは一次代謝によって生成されるが、mithramycin生産株はmithramycin経路にacetateを向かわせる効率的なシステムを持ち、そこでMtmLはacetate loading enzymeとして使用されるかもしれない。 配列解析のみ。 Related Reference ACC P41636 PmId PMID 9008388: Molecular cloning of 4-coumarate:coenzyme A ligase in loblolly pine and the roles of this enzyme in the biosynthesis of lignin in compression wood. (Plant Physiol. , 1997) Curator's comment: Blast 259th, id32%, 7e-45 Pinus taeda(テーダマツ)_4CL 4-coumarate--CoA ligase(EC 6.2.1.12) 圧縮ストレスにより木部での発現変化する 4CL activity with 4-coumaric acid: 上昇 with ferulic acid: 変化なし with caffeic acid: 低下
- mtmQ (Mith_00120, X89899 15813-14866, -): putative cyclase/dehydratase. 1st ring; 3.4 other modification
  PMID 8654997: Characterization of Streptomyces argillaceus genes encoding a polyketide synthase involved in the biosynthesis of the antitumor mithramycin. (Gene. , 1996) Curator's comment: Streptomyces argillaceus ATCC 12956での5.3kb fragmentのシークエンスから6ORFsを同定。 この領域の2カ所の挿入不活化実験により、mithramycin生合成への関与を確認している。 mtmQ(315aa): Aromatase 配列解析のみ。 Related Reference ACC Q2PA00 NITE Stref_00150 PmId PMID 16751529: Isolation, characterization, and heterologous expression of the biosynthesis gene cluster for the antitumor anthracycline steffimycin. (Appl Environ Microbiol. , 2006) Curator's comment: Blast 3rd, id53%, 9e-80 Streptomyces steffisburgensis_stfQ Aromatase steffimycin生合成gene clusterのクローニング、特徴づけ。 36ORFsが見つかり、そのうち24ORFsを含む26.5 kb領域がおそらくsteffimycin生合成に関連する。 配列解析からの機能推定。 stfQ: Aromatase stfP,K,S(minmal PKS), stfQ(aromatase), stfY(CYC), stfOI(oxygenase), stfX(?), and stfT(C7 KR) genesを含んでいるpEM4KSEHをS.albusに導入し、異種性にsteffimycin中間体(2-O-demethyl-8-demethoxy-10-deoxysteffimycinone)が形成されることを確認している。 steffimycinは非還元polyketideから1st ringを形成すると提唱されている。 ACC Q54221 NITE Griseu_00050 PmId PMID 8169211: Cloning, sequencing, and analysis of the griseusin polyketide synthase gene cluster from Streptomyces griseus. (J Bacteriol. , 1994) PMID 9195917: Domain analysis of the molecular recognition features of aromatic polyketide synthase subunits. (J Biol Chem. , 1997) PMID 10467128: Heterologous expression, purification, reconstitution and kinetic analysis of an extended type II polyketide synthase. (Chem 
- mtmX (Mith_00130, X89899 16025-16477, +): hypothetical protein. 5.4 hypothetical protein
  PMID 8654997: Characterization of Streptomyces argillaceus genes encoding a polyketide synthase involved in the biosynthesis of the antitumor mithramycin. (Gene. , 1996) Curator's comment: Streptomyces argillaceus ATCC 12956での5.3kb fragmentのシークエンスから6ORFsを同定。 この領域の2カ所の挿入不活化実験により、mithramycin生合成への関与を確認している。 mithramycin生合成は、type II PKSがコードする遺伝子の典型的なセットに関与する。 mtmX(150aa): Unknown 配列解析のみ。 Fren-ORFXやActVI-ORFAに似ている。 Related Reference ACC Q2PA04 NITE Stref_00110 PmId PMID 16751529: Isolation, characterization, and heterologous expression of the biosynthesis gene cluster for the antitumor anthracycline steffimycin. (Appl Environ Microbiol. , 2006) Curator's comment: Blast 7th, id49%, 9e-29 Streptomyces steffisburgensis_stfX Cyclase [DoBISCUIT]hypothetical protein StfXはpolyketideの4番目の環化をすると考えられていたが、stfX不活化mutantでも4th ring cyclizationされたcompound 1を検出。 よってこの環化は自発的に発生し、StfXはこの過程を促進するとされている。 ACC Q9ZAT9 NITE Adria_00050 PmId PMID 9864344: Doxorubicin overproduction in Streptomyces peucetius: cloning and characterization of the dnrU ketoreductase and dnrV genes and the doxA cytochrome P-450 hydroxylase gene. (J Bacteriol. , 1999) PMID 10631513: A two-plasmid system for the glycosylation of polyketide antibiotics: bioconversion of epsilon-rhodomycinone to rhodomycin D. (Chem Biol. , 1999) Curator's comment: Blast 20th, id42%, 3e-16, N末60aaほど余る Streptomyces peucetius_dpsH(dnmW) Daunorubicin biosynthesis enzyme [DoBISCUIT]hypothetical protein --- [PMID: 9864344](1999) dpsH::aphII mutantは、有意な量のR
- mtmP (Mith_00140, X89899 16658-17926, +): polyketide synthase beta-ketoacyl synthase subunit. type II PKS; 1.1 PKS
  domain order (lower case is inactive): KS
  PMID 8654997: Characterization of Streptomyces argillaceus genes encoding a polyketide synthase involved in the biosynthesis of the antitumor mithramycin. (Gene. , 1996) Curator's comment: Streptomyces argillaceus ATCC 12956での5.3kb fragmentのシークエンスから6ORFsを同定。 この領域の2カ所の挿入不活化実験により、mithramycin生合成への関与を確認している。 mithramycin生合成は、type II PKSがコードする遺伝子の典型的なセットに関与する。 mtmP(422aa): KS mtmPのC末とmtmKのN末を含むfragmentがAm(R) cassetteで置換されると、mithramycin非産生となることが確認されている。 Related Reference ACC Q54495 NITE Nogl_00370 PmId PMID 8668120: A gene cluster involved in nogalamycin biosynthesis from Streptomyces nogalater: sequence analysis and complementation of early-block mutations in the anthracycline pathway. (Mol Gen Genet. , 1996) Curator's comment: Blast 11th, id74%, 1e-175 Streptomyces nogalater_snoa1 Snoa1 [DoBISCUIT]polyketide synthase beta-ketoacyl synthase subunit S. nogalaterのanthracycline生合成gene clusterを解析。 11kb領域に11ORFs(snoEDCBA123XYZ)が同定されている。 sno1: KS, AT aclacinomycin生合成がブロックされたS.galilaeus mutantsの相補によりminimal PKSを確認している。 ACC Q54173 NITE Urd_00120 PmId PMID 7592377: Cloning and characterization of a polyketide synthase gene from Streptomyces fradiae Tu2717, which carries the genes for biosynthesis of the angucycline antibiotic urdamycin A and a gene probably involved in its oxygenation. (J Bacteriol. , 1995) Curator's comment: Blast 12th, id72%, 1e-173 Streptomyces fradiae_urdA Putative ketoacyl synthase urdEFABCDを含むcosmid purd8をS.lividans TK24へ導入すると、urdamycin抵抗性を獲得。 urdamycin産生株S.fradiae Tu